Dissection of transcriptome and metabolome insights into the polyphyllin biosynthesis in Paris
Dissection of transcriptome and metabolome insights into the polyphyllin biosynthesis in Paris. Ping Xu, et al. BMC Plant Biol. 2025;25(NA). PMC11829371, F3

Possible pathway diagram of polyphyllin synthesis

Automatic matches of the figure's words to Homo sapiens gene names (unchecked): PPA1, NPY4R, NPY4R2, CSE1L, CTNND1, BCAR1, TMX2-CTNND1, SAFB, SLC35A2, UGT1A, UGT1A1, UGT1A2P, UGT1A3, UGT1A4, UGT1A5, UGT1A6, UGT1A7, UGT1A8, UGT1A9, UGT1A10, UGT1A11P, UGT1A12P, UGT1A13P, UGT2A1, UGT2A2, UGT2A3, UGT2B4, UGT2B7, UGT2B10, UGT2B11, UGT2B15, UGT2B17, UGT2B24P, UGT2B25P, UGT2B26P, UGT2B27P, UGT2B28, UGT2B29P, UGT3A1, UGT3A2, UGT8, SMO, SMOX
